GKN2 (Homo sapiens): relations recorded in Comparative Toxicogenomics Database

GKN2 is affected by S-(1,2-dichlorovinyl)-L-cysteine [PMID 35811015]; aldehyde [PMID 25014914]; butanal [PMID 26079696]; pentanal [PMID 26079696]; perfluorononanoic acid [PMID 25812627]; perfluorooctanoic acid [PMID 25812627]; propanal [PMID 26079696]; silicon dioxide [PMID 25895662].